Organism: Haloquadratum walsbyi (strain DSM 16790 / HBSQ001)

Sub-pathway: L-histidine from 5-phospho-alpha-D-ribose 1-diphosphate
Step 1 of 9: ATP phosphoribosyltransferase, gene hisG (HQ_3412A), UniProt Q18EV8, EC 2.4.2.17
  1-(5-phospho-beta-D-ribosyl)-ATP + diphosphate = 5-phospho-alpha-D-ribose 1-diphosphate + ATP [RHEA:18473]
  Cofactors: Mg(2+)
  Regulation: Feedback inhibited by histidine.
  Location: Cytoplasm
  Evidence for the pathway: by sequence model
Step 2 of 9: Phosphoribosyl-ATP pyrophosphatase, gene hisE (HQ_1300A), UniProt Q18KL7, EC 3.6.1.31
  1-(5-phospho-beta-D-ribosyl)-ATP + H2O = 1-(5-phospho-beta-D-ribosyl)-5'-AMP + diphosphate + H(+) [RHEA:22828]
  Location: Cytoplasm
  Evidence for the pathway: by sequence model
Step 3 of 9: Phosphoribosyl-AMP cyclohydrolase, gene hisI (HQ_1022A), UniProt Q18DH0, EC 3.5.4.19
  1-(5-phospho-beta-D-ribosyl)-5'-AMP + H2O = 1-(5-phospho-beta-D-ribosyl)-5-[(5-phospho-beta-D-ribosylamino)methylideneamino]imidazole-4-carboxamide [RHEA:20049]
  Cofactors: Mg(2+), Zn(2+)
  Location: Cytoplasm
  Function: Catalyzes the hydrolysis of the adenine ring of phosphoribosyl-AMP.
  Evidence for the pathway: by sequence model
Step 4 of 9: 1-(5-phosphoribosyl)-5-[(5-phosphoribosylamino)methylideneamino] imidazole-4-carboxamide isomerase, gene hisA (HQ_1025A), UniProt Q18DL2, EC 5.3.1.16
  1-(5-phospho-beta-D-ribosyl)-5-[(5-phospho-beta-D-ribosylamino)methylideneamino]imidazole-4-carboxamide = 5-[(5-phospho-1-deoxy-D-ribulos-1-ylimino)methylamino]-1-(5-phospho-beta-D-ribosyl)imidazole-4-carboxamide [RHEA:15469]
  Location: Cytoplasm
  Evidence for the pathway: by sequence model
Step 5 of 9: Imidazole glycerol phosphate synthase subunit HisF, gene hisF (HQ_1695A), UniProt Q18JI3, EC 4.3.2.10
  5-[(5-phospho-1-deoxy-D-ribulos-1-ylimino)methylamino]-1-(5-phospho-beta-D-ribosyl)imidazole-4-carboxamide + L-glutamine = D-erythro-1-(imidazol-4-yl)glycerol 3-phosphate + 5-amino-1-(5-phospho-beta-D-ribosyl)imidazole-4-carboxamide + L-glutamate + H(+) [RHEA:24793]
  Location: Cytoplasm
  Evidence for the pathway: by sequence model
Step 6 of 9: Imidazoleglycerol-phosphate dehydratase, gene hisB (HQ_1026A), UniProt Q18DL1, EC 4.2.1.19
  D-erythro-1-(imidazol-4-yl)glycerol 3-phosphate = 3-(imidazol-4-yl)-2-oxopropyl phosphate + H2O [RHEA:11040]
  Location: Cytoplasm
  Evidence for the pathway: by sequence model
Step 7 of 9: Histidinol-phosphate aminotransferase, gene hisC (HQ_3364A), UniProt Q18F03, EC 2.6.1.9
  L-histidinol phosphate + 2-oxoglutarate = 3-(imidazol-4-yl)-2-oxopropyl phosphate + L-glutamate [RHEA:23744]
  Cofactors: pyridoxal 5'-phosphate
  Evidence for the pathway: by sequence model

Pathway: L-histidine biosynthesis (amino-acid biosynthesis) in Haloquadratum walsbyi (strain DSM 16790 / HBSQ001).
